EC 1.13.11.3: protocatechuate 3,4-dioxygenase (BRENDA) (part 1 of 4)
Reaction: 3,4-dihydroxybenzoate + O2 = 3-carboxy-cis,cis-muconate
Class: Oxidoreductases > Acting on single donors with incorporation of molecular oxygen (oxygenases) > With incorporation of two atoms of oxygen
Synonyms: 3,4-PCase, 3,4-PCD, 3,4-PCDase, 3,4-POD, EC 1.13.1.3, EC 1.99.2.3, More, oxygenase, protocatechuate 3,4-di-, P3,4DO, P3,4O enzyme, P34O, PCA 3,4-dioxygenase, PcaG, PcaH, PcaHG, PCD, protocatchetuate 3,4-dioxygenase, protocatechuate 3,4-dioxygenase, protocatechuate oxygenase, protocatechuic 3,4-dioxygenase, protocatechuic 3,4-oxygenase, protocatechuic acid oxidase
BRENDA pathways: 4-hydroxymandelate degradation; aerobic toluene degradation; gallate degradation; phenol degradation
KEGG pathways: Aminobenzoate degradation; Benzoate degradation; Microbial metabolism in diverse environments; Polycyclic aromatic hydrocarbon degradation
MetaCyc pathways: 4-methylcatechol degradation (ortho cleavage); 4-sulfocatechol degradation; catechol degradation to beta-ketoadipate; gallate degradation II; protocatechuate degradation II (ortho-cleavage pathway)

Protein in Pseudomonas putida: previously classified as Pseudomonas aeruginosa strain ATCC 23975 [Que 1977, May 1978, Kohlmiller 1979, May 1982, Ohlendorf 1987, Orville 1997a, Orville 1997b, Frazee 1998]; previously classified as Pseudomonas fluorescens PHK [Bull 1981]; studied in [Brown 2004, Pau 2007, Das 2016, Senavirathne 2018, Messer 2019]; reclassified from Pseudomonas aeruginosa [Valley 2005]; examining a distorted trigonal-bipyramidal geometry observed for the non-heme iron center in protocatechuate 3,4-dioxygenase by utilizing a sterically hindered iron salen complex [Kurahashi 2006]; American Type Culture Collection (ATCC) 23975, previously classified as Pseudomonas aeruginosa [Borowski 2006]
Reaction and mechanism in Pseudomonas putida: 3,4-dihydroxybenzoate + O2 = 3-carboxy-cis,cis-muconate (proposed mechanism based on Mössbauer, EPR and inhibition kinetic data) [Que 1977]; 3,4-dihydroxybenzoate + O2 = 3-carboxy-cis,cis-muconate (proposed reaction mechanism) [Orville 1997a]; 3,4-dihydroxybenzoate + O2 = 3-carboxy-cis,cis-muconate (the computational (hybrid density functional method B3LYP) results of the catalytic cycle of the intradiol dioxygenases suggest: (1)binging of the substrate as a dianion (2) binding of dioxygen to the metal aided by an electron transfer from the substrate to O2 (3) formation of a bridging peroxo intermediate and its conformational change, which opens the coordination site trans to His462, (4) binding of a neutral XOH ligand (H2O or Tyr447) at the open site, (5) proton transfer from XOH to the neighboring peroxo ligand yielding the hydroperoxo intermediate, (6) a Criegee rearrangment leading to the anhydride intermediate (the criegee mechanism requires an in-plane oriantation of the involved two oxygen and two carbon atoms. Under some conditions homolytic O-O bond cleavage might compete with the Criegee rearangment.) and (7) hydrolysis of the anhydride to the final acyclic product.) [Borowski 2006]
Natural substrates and products in Pseudomonas putida: 3,4-dihydroxybenzoate + O2 -> 3-carboxy-cis,cis-muconate [Que 1977, Das 2016, Messer 2019]
Substrates and products in Pseudomonas putida: 3,4-dihydroxybenzoate + O2 -> 3-carboxy-cis,cis-muconate [May 1978, Kohlmiller 1979, May 1982, Ohlendorf 1987, Bull 1981, Orville 1997a, Orville 1997b, Frazee 1998, Brown 2004, Messer 2019]; 3,4-dihydroxybenzoate + O2 -> beta-carboxy-cis,cis-muconate [Valley 2005]; 3,4-dihydroxybenzoate + O2 -> ? (spectroscopic and electronic structure study of the enzyme-substrate complex) [Pau 2007]
Metals and ions in Pseudomonas putida: Fe (6.6 iron atoms per holoenzyme of 700000 Da) [Ohlendorf 1987]; Fe (enzyme contains 4 Fe3+) [Bull 1981]; Fe3+ (presence of a alphabetaFe3+ protomer in a variety of stoichiometries) [Brown 2004]
Inhibitors (-) in Pseudomonas putida: 2-Fluoro-4-hydroxybenzoate [Que 1977]; 3,4-Dihydroxyacetophenone [Que 1977]; 3,4-Dihydroxyphenylacetate [Que 1977]; 3,4-Dihydroxyphenylpropionate [Que 1977]; 3-Fluoro-4-hydroxybenzoate [Que 1977, May 1978, May 1982]; 3-hydroxybenzoate [Que 1977]; 4-Fluoro-3-hydroxybenzoate [Que 1977, May 1978]; 4-hydroxybenzoate [Que 1977, May 1978]; 4-hydroxymercuribenzoate [Que 1977]; catechol [Que 1977]; Isovanillate [Que 1977]; Protocatechualdehyde [Que 1977]; Protocatechuic acid methyl ester [Que 1977]; vanillate [Que 1977]; 2-Hydroxyisonicotinic acid N-oxide (0.000025 mM, 50% inactivation after 10 min, most potent inhibitor) [May 1982]; acetate [Bull 1981]; Cl- [Bull 1981]; F- [Bull 1981]; I- [Bull 1981]; 3-hydroxybenzoate (optical titration at 25°C) [Valley 2005]; 4-hydroxybenzoate (optical titration at 25°C) [Valley 2005]
Ki in Pseudomonas putida: 0.003 mM for vanillate [Que 1977]; 0.004 mM for 3-hydroxybenzoate [Que 1977]; 0.01 mM for 3-Fluoro-4-hydroxybenzoate [Que 1977]; 0.01 mM for 2-Fluoro-4-hydroxybenzoate [Que 1977]; 0.013 mM for 3,4-Dihydroxyphenylacetate [Que 1977]; 0.014 mM for Protocatechualdehyde [Que 1977]; 0.018 mM for 3,4-Dihydroxyphenylpropionate [Que 1977]; 0.02 mM for Isovanillate [Que 1977]; 0.13 mM for 3,4-Dihydroxyacetophenone [Que 1977]; 0.24 mM for 4-hydroxybenzoate [Que 1977]; 0.4 mM for protocatechuic acid methylester [Que 1977]; 0.7 mM for catechol [Que 1977]; 0.8 mM for 4-Fluoro-3-hydroxybenzoate [Que 1977]; 0.0003 mM for 3-Fluoro-4-hydroxybenzoate (at pH 7.0) [May 1978]; 0.087 mM for 4-hydroxybenzoate (at pH 8.4) [May 1978]; rates (s-1) and dissociation constants (microM) for 4-hysroxybenzoate: wild type: k+2 = 42, k-2 = 14, k+2 + k-2 = 56, K1 = 700, Kd = 170, Y408H: k+2 + k-2 = 2.3, Y408C: k+2 + k-2 = 0.7, Y408F: k+2 + k-2 = 0.9 [Valley 2005]; substrate dissociation constant for 3-hydroxybenzoate: wild type = 3500 microM, Y408H = 180 microM, Y408E = 210 microM, Y408C = 2500 microM, Y408F = 1800 microM [Valley 2005]; substrate dissociation constant for 4-hydroxybenzoate: wild type = 300 microM, Y408H = 6.3 microM, Y408C = 51 microM, Y408F = 12 microM [Valley 2005]
KM in Pseudomonas putida: measurement of Km at different pH values [Bull 1981]; 0.002 mM for protocatechuate (at pH 8.3, spectrophotometric) [Bull 1981]; 0.003 mM for protocatechuate (at pH 8.3, oxygen electrode) [Bull 1981]; 0.07 mM for O2 (at pH 8.3, spectrophotometric) [Bull 1981]; 0.09 mM for O2 (at pH 8.3, oxygen electrode) [Bull 1981]; 0.0029 mM for protocatechuate (Y447H mutant enzyme) [Frazee 1998]; 0.006 mM for O2 (Y447H mutant enzyme) [Frazee 1998]; 0.029 mM for protocatechuate (recombinant enzyme) [Frazee 1998]; 0.03 mM for protocatechuate (native enzyme) [Frazee 1998]; 0.04 mM for O2 (native enzyme) [Frazee 1998]; 0.056 mM for O2 (recombinant enzyme) [Frazee 1998]; 0.0029 mM for 3,4-dihydroxybenzoate (mutant enzyme Y447H) [Brown 2004]; 0.03 mM for 3,4-dihydroxybenzoate (wild-type enzyme) [Brown 2004]; 0.056 mM for O2 (wild-type enzyme) [Brown 2004]; rates (s-1) and dissocation constants (microM) for protocatechuate: Y408H: k+2 = 2.8, k-2 = 1.9, k+2 + k-2 = 4.7, K1 = 2600, Kd = 1100, Y408F: k+2 = 0.39, k-2 = 0.46, k+2 + k-2 = 0.85, K1 = 84, Kd = 45, Y408C: k+2 + k-2 = 0.67 [Valley 2005]; substrate dissociation constant for protocatechuate: wild type = 2.5 microM, Y408H = 39 micro M, Y408C = 57 microM [Valley 2005]; 0.037 mM for 3,4-dihydroxybenzoate (free enzyme, at pH 9.0 and 55°C) [Das 2016]; 0.095 mM for 3,4-dihydroxybenzoate (multi-walled carbon nanotube-immobilized enzyme, at pH 10.0 and 60°C) [Das 2016]
kcat in Pseudomonas putida: 64.8 s-1 for protocatechuate (oxygen electrode at pH 8.3) [Bull 1981]; 74.7 s-1 for protocatechuate (spectrophotometric at pH 8.3) [Bull 1981]; 0.12 s-1 for protocatechuate (Y447H mutant enzyme) [Frazee 1998]; 68 s-1 for protocatechuate (recombinant enzyme) [Frazee 1998]; 70 s-1 for protocatechuate (native enzyme) [Frazee 1998]; 0.007 s-1 for O2 (mutant enzyme Y408H) [Brown 2004]; 0.007 s-1 for 3,4-dihydroxybenzoate (mutant enzyme Y408H) [Brown 2004]; 0.01 s-1 for O2 (mutant enzyme Y408E) [Brown 2004]; 0.01 s-1 for 3,4-dihydroxybenzoate (mutant enzyme Y408E) [Brown 2004]; 0.12 s-1 for O2 (mutant enzyme Y447H) [Brown 2004]; 0.12 s-1 for 3,4-dihydroxybenzoate (mutant enzyme Y447H) [Brown 2004]; 0.13 s-1 for O2 (mutant enzyme Y408C) [Brown 2004]; 0.13 s-1 for 3,4-dihydroxybenzoate (mutant enzyme Y408C) [Brown 2004]; 68 s-1 for O2 (wild-type enzyme) [Brown 2004]; 68 s-1 for 3,4-dihydroxybenzoate (wild-type enzyme) [Brown 2004]; 0.007 s-1 for protocatechuate (for the mutant enzyme Y408H, at 25°C in 50 mM Tris and 2 mM beta-mercaptoethanol, pH 8.5 under saturating protocatechuate and O2 conditions) [Valley 2005]; 0.01 s-1 for protocatechuate (for the mutant enzyme Y408E, at 25°C in 50 mM Tris and 2 mM beta-mercaptoethanol, pH 8.5 under saturating protocatechuate and O2 conditions) [Valley 2005]; 0.011 s-1 for protocatechuate (for the mutant enzyme Y408F, at 25°C in 50 mM Tris and 2 mM beta-mercaptoethanol, pH 8.5 under saturating protocatechuate and O2 conditions) [Valley 2005]; 0.13 s-1 for protocatechuate (for the mutant enzyme Y408C, at 25°C in 50 mM Tris and 2 mM beta-mercaptoethanol, pH 8.5 under saturating protocatechuate and O2 conditions) [Valley 2005]; 100 s-1 for protocatechuate (for the wild-type enzyme, at 25°C in 50 mM Tris and 2 mM beta-mercaptoethanol, pH 8.5 under saturating protocatechuate and O2 conditions) [Valley 2005]; 3.5 s-1 for 3,4-dihydroxybenzoate (free enzyme, at pH 9.0 and 55°C) [Das 2016]; 4.3 s-1 for 3,4-dihydroxybenzoate (multi-walled carbon nanotube-immobilized enzyme, at pH 10.0 and 60°C) [Das 2016]
kcat/KM in Pseudomonas putida: 45.1 mM-1 s-1 for 3,4-dihydroxybenzoate (multi-walled carbon nanotube-immobilized enzyme, at pH 10.0 and 60°C) [Das 2016]; 93.5 mM-1 s-1 for 3,4-dihydroxybenzoate (free enzyme, at pH 9.0 and 55°C) [Das 2016]
Specific activity in Pseudomonas putida: 37.2 µmol/min/mg (recombinant enzyme) [Frazee 1998]
Variants in Pseudomonas putida: Y447H (greatly reduced rate of protocatechuate oxygenation) [Frazee 1998]; Y408C (turnover-number is 523fold lower than that of the wild-type enzyme) [Brown 2004]; Y408E (turnover-number is 6800fold lower than that of the wild-type enzyme) [Brown 2004]; Y408H (turnover-number is 9714fold lower than that of the wild-type enzyme, the Km-value for 3,4-dihydroxybenzoate is 10fold lower than that of the wild-type enzyme) [Brown 2004]; Y447H (turnover-number is 567fold lower than that of the wild-type enzyme) [Brown 2004]; Y408C (iron is tightly bound. The structure reveals no significant mutation-related changes except in the immediate vicinity of the altered amino acid (rmsd over all atoms = 0.2-0.3 A). The new amino acid does not coordinate to the iron, because the side chain is shorter than that of Tyr. In contrast to the wild-type enzyme, Tyr447 remains bound to the iron, as a result, a monodentate substrate complex is formed between the iron and protocatechuate 04. Protocatechuate does not shift into a chelated orientation. Inhibitors like 4-hydroybenzoate and 3-hydroybenzoate bind more tighly to the mutant enzyme, whereas the substrate protocatechuate binds less tightly.) [Valley 2005]; Y408E (iron is tightly bound. The structure reveals no significant mutation-related changes except in the immediate vicinity of the altered amino acid (rmsd over all atoms = 0.2-0.3 A). The new amino acid does not coordinate to the iron, because the side chain is shorter than that of Tyr. In contrast to the wild-type enzyme, Tyr447 remains bound to the iron, as a result, a monodentate substrate complex is formed between the iron and protocatechuate 04. Protocatechuate does not shift into a chelated orientation.) [Valley 2005]; Y408F (iron is not tightly bound, the Y408F mutant does not reconstitute above half-occupancy and loses color during crystallization attempts. Inhibitors like 4-hydroybenzoate and 3-hydroybenzoate bind more tighly to the mutant enzyme, whereas the substrate protocatechuate binds less tightly.) [Valley 2005]; Y408H (iron is tightly bound. The structure reveals no significant mutation-related changes except in the immediate vicinity of the altered amino acid (rmsd over all atoms = 0.2-0.3 A). The new amino acid does not coordinate to the iron, because the side chain is shorter than that of Tyr. In contrast to the wild-type enzyme, Tyr447 remains bound to the iron, as a result, a monodentate substrate complex is formed between the iron and protocatechuate 04. Protocatechuate does not shift into a chelated orientation. Inhibitors like 4-hydroybenzoate and 3-hydroybenzoate bind more tighly to the mutant enzyme, whereas the substrate protocatechuate binds less tightly.) [Valley 2005]
Subunits in Pseudomonas putida: amino acid sequence of alpha-subunit, 203 amino acids [Kohlmiller 1979]; quarternary structure [Ohlendorf 1987]; tetramer (alpha,beta, 2 * 22280 + 2 * 26630, holoenzyme probably contains 6 alpha2,beta2 tetramers, amino acid sequence) [Ohlendorf 1987]; octamer (alpha,beta, 4 * 23000 + 4 * 26500, SDS-PAGE) [Bull 1981]; heterodimer heterodimer of hexahistidine tagged pcaH and pcaG [Messer 2019]
Molecular weight in Pseudomonas putida: 22280 Da (alpha,beta, 2 * 22280 + 2 * 26630, holoenzyme probably contains 6 alpha2,beta2 tetramers, amino acid sequence) [Ohlendorf 1987]; 26630 Da (alpha,beta, 2 * 22280 + 2 * 26630, holoenzyme probably contains 6 alpha2,beta2 tetramers, amino acid sequence) [Ohlendorf 1987]; 590000 Da (ultracentrifugation) [Ohlendorf 1987]; 23000 Da (alpha,beta, 4 * 23000 + 4 * 26500, SDS-PAGE) [Bull 1981]; 26500 Da (alpha,beta, 4 * 23000 + 4 * 26500, SDS-PAGE) [Bull 1981]; 190000 Da (gel filtration) [Bull 1981]; 202000 Da (meniscus depletion) [Bull 1981]; 204000 Da (sedimentation equilibrium) [Bull 1981]
pH optimum in Pseudomonas putida: 10 [Bull 1981]; 8.5 (maximum activity for the wild type enzyme and the mutants enymes Y408C, Y408F, Y408E and Y408H) [Valley 2005]; 9 [Das 2016]
Temperature optimum in Pseudomonas putida: 55 °C [Das 2016]
Thermal stability in Pseudomonas putida: 90 °C (the free enzyme loses 82% of relative activity after 180 min of incubations at 90°C) [Das 2016]
Stability in Pseudomonas putida: multi-walled carbon nanotube-immobilized enzyme exhibits improved thermal and pH stabilities compared to the free enzyme [Das 2016]
Storage in Pseudomonas putida: 25°C, free enzyme, 30 days, 61% loss of activity [Das 2016]; 25°C, immobilized enzyme, 30 days, 56% loss of activity [Das 2016]; 4°C, free enzyme, 30 days, 59% loss of activity [Das 2016]; 4°C, immobilized enzyme, 30 days, 56% loss of activity [Das 2016]
Crystal structure in Pseudomonas putida: free interface diffusion cell, equal volumes of concentrated enzyme and ammonium sulfate solutions ranging from 37-47% saturation, 4°C, 2.5 A resolution [Ohlendorf 1987]; vapor diffusion in hanging drops, crystal structure at 2.1-2.2 A resolution [Orville 1997a]; vapor diffusion with ammonium sulfate as the precipitant at 4°C, recombinant wild-type and Y447H mutant enzyme [Frazee 1998]
Cloning in Pseudomonas putida: expression of wild-type and Y447H mutant enzyme in Pseudomonas fluorescens [Frazee 1998]; the enzyme containing the Y408E mutation is expressed in Pseudomonas fluorescens [Valley 2005]; the enzymes containing the Y408C, Y408F and Y408H mutation are expressed in Escherichia coli [Valley 2005]; overexpression in Escherichia coli BL21 with a octa-Histidine (8xHis) tag [Senavirathne 2018]; expression in Escherichia coli [Messer 2019]
Purification in Pseudomonas putida: ammonium sulfate, DEAE-Sepharose, octyl-Sepharose, Phenyl-sepharose, recombinant enzyme [Frazee 1998]; enzymes from Escherichia coli: DEAE-Sepharose Fast Flow column (5.5 x 19 cm), Phenyl-Sepharose CL-4B column (4.5 x 22.5 cm), Sephacryl S-300 column (3 x 97.5 cm) [Valley 2005]; enzymes from Pseudomonas florescens [Valley 2005]; a highly active enzyme without nuclease contaminations is purified by Ni-NTA affinity chromatography and size exclusion chromatography for prolonged single-molecule fluorescence imaging [Senavirathne 2018]; protocol for the expression and purification of highly active Pseudomonas putida protocatechuate-3,4-dioxygenase with no detectable nuclease contamination. Purification by nickel affinity chromatography, elution in 2 steps of imidazole concentrations, chromatography fractions are analyzed by SDS-PAGE, fractions of nearly pure enzyme are concentrated and further purified by size exclusion chromatography Pseudomonas putida [Messer 2019]
Names used in Pseudomonas putida: 3,4-PCD [Valley 2005, Kurahashi 2006, Borowski 2006, Pau 2007]; 3,4-POD [Das 2016]; PCD [Senavirathne 2018, Messer 2019]

Protein in Stenotrophomonas maltophilia: studied in [Guzik 2009, Guzik 2013]; I0DHJ0, I0DHJ1 (alpha- und beta-subunit) [Guzik 2014a]; I0DHJ0, I0DHJ1 (alpha and beta subunit) [Guzik 2014b]
Natural substrates and products in Stenotrophomonas maltophilia: 3,4-dihydroxybenzoate + O2 -> 3-carboxy-cis,cis-muconate [Guzik 2013, Guzik 2014a]; strain KB2 degrades 13 mM 3,4-dihydroxybenzoate, 10 mM benzoic acid and 12 mM phenol within 24 h of incubation [Guzik 2013]; 3,4-dihydroxybenzoate + O2 -> 3-carboxy-cis,cis-muconate (100% activity) [Guzik 2014b]
Substrates and products in Stenotrophomonas maltophilia: protocatechuate + O2 -> 3-carboxy-cis,cis-muconate [Guzik 2009]; 2,3-dihydroxybenzoate + O2 -> ? (23.6% of the activity with protocatechuate for the free enzyme, 149.3% for the calcium alginate-immobilized enzyme, and 119.8% for the glyoxyl agarose-immobilized enzyme) [Guzik 2014a]; 2,4-dihydroxybenzoate + O2 -> ? (43.5% of the activity with protocatechuate for the free enzyme, 96.5% for the calcium alginate-immobilized enzyme, and 65.6% for the glyoxyl agarose-immobilized enzyme) [Guzik 2014a]; 2,5-dihydroxybenzoate + O2 -> ? (33.5% of the activity with protocatechuate for the free enzyme, 158.6% for the calcium alginate-immobilized enzyme, and 72.1% for the glyoxyl agarose-immobilized enzyme) [Guzik 2014a]; 2,6-dihydroxybenzoate + O2 -> ? (30.5% of the activity with protocatechuate for the free enzyme, 90.4% for the calcium alginate-immobilized enzyme, and 36.2% for the glyoxyl agarose-immobilized enzyme) [Guzik 2014a]; 3,4-dihydroxybenzoate + O2 -> 3-carboxy-cis,cis-muconate (best substrate) [Guzik 2014a]; 3,4-dihydroxyhydrocinnamic acid + O2 -> ? (29.5% of the activity with protocatechuate for the free enzyme, 95.0% for the calcium alginate-immobilized enzyme, and 41.1% for the glyoxyl agarose-immobilized enzyme) [Guzik 2014a]; 3,5-dihydroxybenzoate + O2 -> ? (44.3% of the activity with protocatechuate for the free enzyme, 113.3% for the calcium alginate-immobilized enzyme, and 42.9% for the glyoxyl agarose-immobilized enzyme) [Guzik 2014a]; caffeic acid + O2 -> ? (34.2% of the activity with protocatechuate for the free enzyme, 150% for the calcium alginate-immobilized enzyme, and 97% for the glyoxyl agarose-immobilized enzyme) [Guzik 2014a]; protocatechuate 3,4-dioxygenase from KB2 strain shows activity against various dihydroxybenzoic acids, but highest activity with primary substrate protocatechuate. Activity of the enzyme immobilized on calcium alginate increases particularly towards 2,5-dihydroxybenzoate, caffeic acid, 2,3-dihydroxybenzoate, and 3,5-dihydroxybenzoate, overview [Guzik 2014a]; 2,3-dihydroxybenzoate + O2 -> ? (23.6% activity compared to 3,4-dihydroxybenzoate) [Guzik 2014b]; 2,4-dihydroxybenzoate + O2 -> ? (43.5% activity compared to 3,4-dihydroxybenzoate) [Guzik 2014b]; 2,5-dihydroxybenzoate + O2 -> ? (33.46% activity compared to 3,4-dihydroxybenzoate) [Guzik 2014b]; 2,6-dihydroxybenzoate + O2 -> ? (30.51% activity compared to 3,4-dihydroxybenzoate) [Guzik 2014b]; 3,4-dihydroxyhydrocinnamic acid + O2 -> ? (29.54% ctivity compared to 3,4-dihydroxybenzoate) [Guzik 2014b]
Substrates and products in Stenotrophomonas maltophilia: 3,5-dihydroxybenzoate + O2 -> ? (44.33% activity compared to 3,4-dihydroxybenzoate) [Guzik 2014b]; 4-hydroxybenzoic acid + O2 -> ? [Guzik 2014b]; caffeic acid + O2 -> ? (34.21% activity compared to 3,4-dihydroxybenzoate) [Guzik 2014b]; vanillic acid + O2 -> ? [Guzik 2014b]
Metals and ions in Stenotrophomonas maltophilia: Fe2+ (activates by 29% at 3 mM) [Guzik 2013]; 2,2'-dipyridyl (activates the enzyme immobilized on calcium alginate, but inhibits the free enzyme and the enzyme immobilized on glyoxyl agarose, at 0.3 mM) [Guzik 2014a]; Al3+ (activates the free enzyme and enzyme immobilized on calcium alginate) [Guzik 2014a]; EDTA (activates the enzyme immobilized on calcium alginate, but inhibits the free enzyme and the enzyme immobilized on glyoxyl agarose, at 0.3 mM) [Guzik 2014a]; Fe3+ (activates the enzyme immobilized on calcium alginate) [Guzik 2014a]; protective effect of immobilization on calcium alginate on enzyme activity is observed in the presence of Cd2+, Al3+, and Fe3+ while in the presence of Mn2+ and Zn2+ the inhibitory effect of metals on enzyme activity increases [Guzik 2014a]
Activators (+) in Stenotrophomonas maltophilia: butanol (activates the free enzyme and enzyme immobilized on calcium alginate by 20% and 9% at 0.3 mM, respectively) [Guzik 2014a]; ethanol (activates the free enzyme and enzyme immobilized on calcium alginate by 42% and 56% at 0.3 mM, respectively) [Guzik 2014a]; propanol has no effect on the activity of enzyme immobilized on calcium alginate at 0.3 mM [Guzik 2014a]; Propanol (activates the free enzyme by 30% at 0.3 mM) [Guzik 2014a]; butanol (120.77% activity at 200 mM) [Guzik 2014b]; EDTA (135.07% activity at 1 mM) [Guzik 2014b]; ethanol (156.69% activity at 200 mM) [Guzik 2014b]; Propanol (160.78% activity at 100 mM) [Guzik 2014b]
Inhibitors (-) in Stenotrophomonas maltophilia: Al3+ (inhibits 66.5% at 3 mM) [Guzik 2013]; Cd2+ (inhibits 40% at 3 mM) [Guzik 2013]; Co2+ (inhibits 48.5% at 3 mM) [Guzik 2013]; Cu2+ (inhibits 70% at 3 mM) [Guzik 2013]; Fe3+ (inhibits 77% at 3 mM) [Guzik 2013]; Mn2+ (inhibits 19% at 3 mM) [Guzik 2013]; Ni2+ (inhibits 17% at 3 mM) [Guzik 2013]; Zn2+ (inhibits 49% at 3 mM) [Guzik 2013]; 2,2'-dipyridyl (activates the enzyme immobilized on calcium alginate, but inhibits the free enzyme and the enzyme immobilized on glyoxyl agarose, at 0.3 mM) [Guzik 2014a]; Al3+ (slight inhibition of the glyoxyl agarose-immobilized enzyme) [Guzik 2014a]; butanol (inhibits the activity of the enzyme immobilized on glyoxyl agarose by 23.5% at 0.3 mM) [Guzik 2014a]; Cd2+ [Guzik 2014a]; Co2+ [Guzik 2014a]; Cu2+ [Guzik 2014a]; EDTA (activates the enzyme immobilized on calcium alginate, but inhibits the free enzyme and the enzyme immobilized on glyoxyl agarose, at 0.3 mM) [Guzik 2014a]; ethanol (inhibits the activity of the enzyme immobilized on glyoxyl agarose by 50% at 0.3 mM) [Guzik 2014a]; Fe3+ (inhibits the free enzyme and the enzyme immobilized on glyoxyl agarose) [Guzik 2014a]; methanol (inhibits the activity of the enzyme immobilized on calcium alginate by 28% at 0.3 mM) [Guzik 2014a]; Mn2+ [Guzik 2014a]; protective effect of immobilization on calcium alginate on enzyme activity is observed in the presence of Cd2+, Al3+, and Fe3+ while in the presence of Mn2+ and Zn2+ the inhibitory effect of metals on enzyme activity increases [Guzik 2014a]; Ni2+ [Guzik 2014a]; Phenanthroline [Guzik 2014a]; Propanol (inhibits the activity of the enzyme immobilized on glyoxyl agarose by 23% at 0.3 mM) [Guzik 2014a]; Zn2+ [Guzik 2014a]; 2,2'-dipyridyl (87.62% residual activity at 3 mM) [Guzik 2014b]; EDTA (18.19% residual activity at 3 mM) [Guzik 2014b]; methanol (91.53% residual activity at 200 mM) [Guzik 2014b]; Phenanthroline (69.69% residual activity at 3 mM) [Guzik 2014b]
KM in Stenotrophomonas maltophilia: 0.0313 mM for 3,4-dihydroxybenzoate (at pH 7.2 and 35°C) [Guzik 2014b]
Specific activity in Stenotrophomonas maltophilia: 2.98 µmol/min/mg (inductor 3,4-dihydroxybenzoic acid, cell-free extract from Stenotrophomonas maltophilia) [Guzik 2009]; 6.37 µmol/min/mg (inductor 4-hydroxybenzoic acid, cell-free extract from Stenotrophomonas maltophilia) [Guzik 2009]; 8.7 µmol/min/mg (inductor vanillic acid, cell-free extract from Stenotrophomonas maltophilia) [Guzik 2009]
Function in Stenotrophomonas maltophilia: enzyme immobilized on calcium alginate gel binds to the carrier by electrostatic interaction while glyoxyl agarose is linked with the enzyme by covalent bonds. Since positively charged amino acids are localized at the entrance of crevasse, the electrostatic interaction plays the key role in modulation of enzyme activity. Significant increase of enzyme activity after its immobilization in calcium alginate is probably caused by strong electrostatic interactions between positively charged amino acid residues of the enzyme and negatively charged groups of alginate. High activity of immobilized protocatechuate 3,4-dioxygenase towards 2,3-dihydroxybenzoate, 2,5-dihydroxybenzoate, and 3,5-dihydroxybenzoate can be connected with modification of its catalytic mechanism as only 2,3-dihydroxybenzoate is in configuration typical for protocatechuate 3,4-dioxygenase's substrate [Guzik 2014a]
Expression in Stenotrophomonas maltophilia: up-regulated (4-hydroxybenzoate induces the protocatechuate 3,4-dioxygenase) [Guzik 2014a]; up-regulated (enzyme expression is induced when cells are grown on 9 mM 4-hydroxybenzoate) [Guzik 2014b]
Source tissue in Stenotrophomonas maltophilia: culture condition (monocyclic hydrocarbons, 4-hydroxybenzoic acid, protocatechuic acid and vanillic acid) [Guzik 2009]
Variants in Stenotrophomonas maltophilia: immobilization of the enzyme in alginate gel shifts its optimum pH towards high-alkaline pH while immobilization of the enzyme on glyoxyl agarose does not influence pH-profile of the enzyme. Protocatechuate 3,4-dioygenase immobilized in calcium alginate shows increased activity towards 2,5-dihydroxybenzoate, caffeic acid, 2,3-dihydroxybenzoate, and 3,5-dihydroxybenzoate. Slightly lower activity of the enzyme is observed after its immobilization on glyoxyl agarose. Entrapment of the enzyme in alginate gel protects it against chelators and aliphatic alcohols while its immobilization on glyoxyl agarose enhanced enzyme resistance to inactivation by metal ions. Immobilization of dioxygenase in calcium alginate or on glyoxyl agarose results in decrease in the optimum temperature by 5°C and10°C, respectively. Activity of the enzyme immobilized on calcium alginate increases particularly towards 2,5-dihydroxybenzoate, caffeic acid, 2,3-dihydroxybenzoate, and 3,5-dihydroxybenzoate [Guzik 2014a]
Subunits in Stenotrophomonas maltophilia: heterodimer (1 * 22400 + 1 * 26800, calculated from amino acid sequence) [Guzik 2014b]
pH optimum in Stenotrophomonas maltophilia: 7.2 (assay at) [Guzik 2013]; 9.2 (free enzyme and glyoxyl agarose-immobilized enzyme) [Guzik 2014a]; 14 (calcium alginate-immobilized enzyme) [Guzik 2014a]; 8-9.2 [Guzik 2014b]
pH range in Stenotrophomonas maltophilia: 2.2-13 (glyoxyl agarose-immobilized enzyme, profile overview) [Guzik 2014a]; 4-14 (calcium alginate-immobilized enzyme, profile overview) [Guzik 2014a]; 6.5-11.5 (free enzyme, profile overview) [Guzik 2014a]; 7-11 (the enzyme shows more than 50% activity between pH 7.0 and 11.0 and loses 98.3% of its original enzymatic activity at pH 4.0 and about 95.4% at pH 12.0) [Guzik 2014b]
Temperature optimum in Stenotrophomonas maltophilia: 30 °C (assay at) [Guzik 2013]; 35 °C (glyoxyl agarose-immobilized enzyme) [Guzik 2014a]; 40 °C (calcium alginate-immobilized enzyme) [Guzik 2014a]; 45-50 °C (free enzyme) [Guzik 2014a]; 45-50 °C [Guzik 2014b]
Temperature range in Stenotrophomonas maltophilia: 4-60 °C (free and immobilized enzyme, profile overview) [Guzik 2014a]
Storage in Stenotrophomonas maltophilia: 4°C, stability of free and the immobilized protocatechuate 3,4-dioxygenase in phosphate buffer containing 50 mM, pH 7.0, for free enzyme or immobilized enzyme in calcium alginate, and 40mM, pH 8.0, for enzyme immobilized on glyoxyl agarose, immobilized enzyme shows 9.93% of its initial activity after 28 days of storage, while the free enzyme becomes inactive [Guzik 2014a]
Application in Stenotrophomonas maltophilia: degradation (because of broad spectrum of dioxygenases types that Stenotrophomonas maltophilia KB2 can exhibit, this strain appears to be very powerful and useful tool in the biotreatment of wastewaters and in soil decontamination) [Guzik 2009]
Names used in Stenotrophomonas maltophilia: protocatechuate 3,4-dioxygenase [Guzik 2009]; P34O [Guzik 2014b]

References:
[Que 1977] Que, L.; Lipscomb, J.D.; Munck, E.; Wood, J.M. Protocatechuate 3,4-dioxygenase. Inhibitor studies and mechanistic implications (1977), Biochim. Biophys. Acta, 485, 60-74.
[May 1978] May, S.W.; Phillips, R.S.; Oldham, C.D. Interaction of protocatechuate-3,4-dioxygenase with fluoro-substituted hydroxybenzoic acids and related compounds (1978), Biochemistry, 17, 1853-1860.
[Kohlmiller 1979] Kohlmiller, N.A.; Howard, J.B. The primary structure of the alpha subunit of protocatechuate 3,4-dioxygenase. I. Isolation and sequence of the tryptic peptides (1979), J. Biol. Chem., 254, 7302-7308.
[May 1982] May, S.W.; Oldham, C.D.; Mueller, P.W.; Padgette, S.R.; Sowell, A.L. Protocatechuate 3,4-dioxygenase. Mechanistic implications of inhibition by the transition state analog, 2-hydroxyisonicotinic acid N-oxide (1982), J. Biol. Chem., 257, 12746-12751.
[Ohlendorf 1987] Ohlendorf, D.H.; Weber, P.C.; Lipscomb, J.D. Determination of the quaternary structure of protocatechuate 3,4-dioxygenase from Pseudomonas aeruginosa (1987), J. Mol. Biol., 195, 225-227.
[Bull 1981] Bull, C.; Ballou, D.P. Purification and properties of protocatechuate 3,4-dioxygenase from Pseudomonas putida. A new iron to subunit stoichiometry (1981), J. Biol. Chem., 256, 12673-12680.
[Orville 1997a] Orville, A.M.; Lipscomb, J.D.; Ohlendorf, D.H. Crystal structures of substrate and substrate analog complexes of protocatechuate 3,4-dioxygenase: endogenous Fe3+ ligand displacement in response to substrate binding (1997), Biochemistry, 36, 10052-10066.
[Orville 1997b] Orville, A.M.; Lipscomb, J.D. Cyanide and nitric oxide binding to reduced protocatechuate 3,4-dioxygenase: insight into the basis for order-dependent ligand binding by intradiol catecholic dioxygenases (1997), Biochemistry, 36, 14044-14055.
[Frazee 1998] Frazee, R.W.; Orville, A.M.; Dolbeare, K.B.; Yu, H.; Ohlendorf, D.H.; Lipscomb, J.D. The axial tyrosinate Fe3+ ligand in protocatechuate 3,4-dioxygenase influences substrate binding and product release: evidence for new reaction cycle intermediates (1998), Biochemistry, 37, 2131-2144.
[Brown 2004] Brown, C.K.; Vetting, M.W.; Earhart, C.A.; Ohlendorf, D.H. Biophysical analyses of designed and selected mutants of protocatechuate 3,4-dioxygenase1 (2004), Annu. Rev. Microbiol., 58, 555-585.
[Valley 2005] Valley, M.P.; Brown, C.K.; Burk, D.L.; Vetting, M.W.; Ohlendorf, D.H.; Lipscomb, J.D. Roles of the equatorial tyrosyl iron ligand of protocatechuate 3,4-dioxygenase in catalysis (2005), Biochemistry, 44, 11024-11039.
[Kurahashi 2006] Kurahashi, T.; Oda, K.; Sugimoto, M.; Ogura, T.; Fujii, H. Trigonal-bipyramidal geometry induced by an external water ligand in a sterically hindered Iron salen complex, related to the active site of protocatechuate 3,4-dioxygenase (2006), Inorg. Chem., 45, 7709-7721.
[Borowski 2006] Borowski, T.; Siegbahn, P.E. Mechanism for Catechol Ring Cleavage by Non-Heme Iron Intradiol Dioxygenases: A Hybrid DFT Study (2006), J. Am. Chem. Soc., 128, 12941-12953.
[Pau 2007] Pau, M.Y.; Davis, M.I.; Orville, A.M.; Lipscomb, J.D.; Solomon, E.I. Spectroscopic and electronic structure study of the enzyme-substrate complex of intradiol dioxygenases: substrate activation by a high-spin ferric non-heme iron site (2007), J. Am. Chem. Soc., 129, 1944-1958.
[Guzik 2009] Guzik, U.; Gren, I.; Wojcieszynska, D.; Labuzek, S. Isolation and characterization of a novel strain of stenotrophomonas maltophilia possessing various dioxygenases for monocyclic hydrocarbon degradation (2009), Braz. J. Microbiol., 40, 285-291.
[Guzik 2013] Guzik, U.; Hupert-Kocurek, K.; Sa?ek, K.; Wojcieszynska, D. Influence of metal ions on bioremediation activity of protocatechuate 3,4-dioxygenase from Stenotrophomonas maltophilia KB2 (2013), World J. Microbiol. Biotechnol., 29, 267-273.
[Guzik 2014a] Guzik, U.; Hupert-Kocurek, K.; Krysiak, M.; Wojcieszynska, D. Degradation potential of protocatechuate 3,4-dioxygenase from crude extract of Stenotrophomonas maltophilia strain KB2 immobilized in calcium alginate hydrogels and on glyoxyl agarose (2014), BioMed Res. Int., 2014, 138768 .
[Guzik 2014b] Guzik, U.; Hupert-Kocurek, K.; Sitnik, M.; Wojcieszylska, D. Protocatechuate 3,4-dioxygenase a wide substrate specificity enzyme isolated from Stenotrophomonas maltophilia KB2 as a useful tool in aromatic acid biodegradation (2014), J. Mol. Microbiol. Biotechnol., 24, 150-160 .
[Das 2016] Das, R.; Hamid, S.B.; Annuar, M.S. Highly efficient and stable novel nanobiohybrid catalyst to avert 3,4-dihydroxybenzoic acid pollutant in water (2016), Sci. Rep., 6, 33572 .
[Senavirathne 2018] Senavirathne, G.; Lopez, M.A.; Messer, R.; Fishel, R.; Yoder, K.E. Expression and purification of nuclease-free protocatechuate 3,4-dioxygenase for prolonged single-molecule fluorescence imaging (2018), Anal. Biochem., 556, 78-84 .
[Messer 2019] Messer, R.K.; Lopez, M.A.; Senavirathne, G.; Yoder, K.E. Expression and purification of nuclease-free oxygen scavenger protocatechuate 3,4-dioxygenase (2019), J. Vis. Exp., 153, 10.3791 .